Pathway figure: Functional network of cancer derived EVs in GC microenvironment
Paper: The roles of extracellular vesicles in gastric cancer development, microenvironment, anti-cancer drug resistance, and therapy. Tingting Huang, et al. Mol Cancer. 2019;18:62. PMC6441168, Fig. 3
Possible Homo sapiens genes, matched automatically to the figure's text: MSC, TLR4, HMGB1

Caption: The functional network of cancer derived EVs in GC microenvironment. GC cells-derived EVs promote angiogenesis via releasing miR-130a. Pericytes, MSCs, and fibroblasts absorbed EVs to induce CAFs transformation in tumor microenvironment through different pathway or miRNAs in cells. The functions of cancer cells-derived EVs in adipocytes differentiation. Different immune cells in tumor microenvironment can be affected by tumor-derived EVs. GC-derived EVs inhibit T cell immunity, polarize neutrophils to a pro-tumor phenotype, induce macrophages to release more proinflammatory factors and active Th17 to promote cancer progression. Abbreviations: GC, gastric cancer; MSC, mesenchymal stem cell; CAF, cancer-associated fibroblast
